Speculative model for Cu uptake and transport in grass species
Copper connections: coordinating transport, sensing and systemic signalling in plants. Ju-Chen Chia, et al. Quant Plant Biol. 2025;6(NA). PMC12722077, F2

Speculative model for Cu uptake and transport in grass species.This model illustrates potential mechanisms of Cu uptake and internal transport in grasses. Cu(II) uptake from the rhizosphere may involve as-yet unidentified ZIP-like transporters and/or YS1/YSL family members. Cu uptake may also occur via secretion of phytosiderophores, primarily 2′-deoxymugineic acid (DMA), and possibly nicotianamine (NA), through the TOM1-like transporters. The resulting Cu-DMA or Cu-NA complexes can then be imported into root cells via ZmYS1/YSL transporters. A low-affinity Cu uptake system, potentially involving BdCOPT3/4, OsCOPT1/5 and an FRO-type reductase, may also contribute to Cu acquisition directly from the rhizosphere.Once inside the root, Cu is loaded into the xylem by HMA family transporters, including OsHMA5 and possibly OsHMA9 and OsCOPT7. OsHMA4 was identified as a vacuolar Cu importer in rice. The transfer of Cu from xylem to phloem is mediated by BdYSL3 and OsYSL16, both of which facilitate Cu redistribution towards sink tissues. Although the precise mechanisms of Cu unloading into sink organs remain to be elucidated, available evidence suggests that YSL transporters and components of the low-affinity Cu uptake pathway may play a role in this process as well. The figure was created with BioRender.com
